Organism: Mus musculus
Source: miRTarBase
Content: experimentally tested microRNA to target interactions; genes are those of the organism named

Repressed targets with strong evidence (1):
- Il25 (interleukin 25): Luciferase reporter assay, RNA-seq, qRT-PCR; PMID 32779953

Weak evidence from HITS-CLIP, PMID 21258322 (11):
- Gdpgp1 (GDP-D-glucose phosphorylase 1)
- 1700025G04Rik (RIKEN cDNA 1700025G04 gene)
- Pcgf2 (polycomb group ring finger 2)
- Utp23 (UTP23 small subunit processome component)
- Atp2b1 (ATPase, Ca++ transporting, plasma membrane 1)
- Cdk7 (cyclin dependent kinase 7)
- Tnfrsf26 (tumor necrosis factor receptor superfamily, member 26)
- Intu (inturned planar cell polarity protein)
- Hlcs (holocarboxylase synthetase (biotin- [propriony-Coenzyme A-carboxylase (ATP-hydrolysing)] ligase))
- Slc7a14 (solute carrier family 7 (cationic amino acid transporter, y+ system), member 14)
- Ndrg1 (N-myc downstream regulated gene 1)

Weak evidence from HITS-CLIP, PMID 23142080 (11):
- Adamtsl1 (ADAMTS-like 1)
- Arl6ip1 (ADP-ribosylation factor-like 6 interacting protein 1)
- Cbln2 (cerebellin 2 precursor protein)
- Cnnm1 (cyclin M1)
- D930020B18Rik (RIKEN cDNA D930020B18 gene)
- Dapl1 (death associated protein-like 1)
- Lhfpl3 (lipoma HMGIC fusion partner-like 3)
- Piezo2 (piezo-type mechanosensitive ion channel component 2)
- Sik3 (SIK family kinase 3)
- Sp4 (trans-acting transcription factor 4)
- Syndig1l (synapse differentiation inducing 1 like)

Weak evidence from HITS-CLIP, PMID 25083871 (3):
Inpp5d, Scd3, Wtap

microRNA: mmu-miR-691
